Pathway figure: Toll Route to Structural Brain Plasticity
Paper: The Toll Route to Structural Brain Plasticity. Guiyi Li, et al. Front Physiol. 2021;12:679766. PMC8287419, F2

Caption: Toll receptors can regulate cell survival, death, quiescence, or proliferation via alternative signaling pathways. Toll receptors share common functions, but they can also each elicit distinct cellular outcomes. This is a summary of data evidence on signaling by Toll-1, −2, −6, and −7 in the central nervous system in embryonic, larval, and/or pupal development and Toll-2 in the adult brain. (A) During development, Toll receptors can promote cell apoptosis via Wek, Sarm, and JNK, (B) but in the adult brain, Toll-2 receptors can also function via Wek and Yki to promote cell proliferation. Question marks denote how or whether Wek signals remain unknown. (C) Toll receptors can promote cell survival via MyD88-NFkB signaling both throughout development and in the adult. Moreover, adult progenitor cells are normally kept quiescent via MyD88. In other contexts, the activation of Toll by gram-positive bacteria prevents proliferation by activating the Hippo pathway, thus inhibiting Yki, although whether this is also the case in the brain is unknown.
